MNXR103529: RE1635

Reaction: 17beta-Estradiol-2,3-quinone (MNXM150261) + glutathione (MNXM490899) = 2-hydroxy-17beta-estradiol-4-S-glutathione (MNXM163148)
Mass and charge balanced.

The same reaction in each source database:
- BiGG RE1635C (RE1635): 2-hydroxy-17beta-estradiol-4-S-glutathione = Reduced glutathione + 17beta-estradiol-2,3-quinone
- BiGG RE1635M (RE1635): 2-hydroxy-17beta-estradiol-4-S-glutathione = Reduced glutathione + 17beta-estradiol-2,3-quinone
- BiGG RE1635R (RE1635): 2-hydroxy-17beta-estradiol-4-S-glutathione = Reduced glutathione + 17beta-estradiol-2,3-quinone
- BiGG RE1635X (RE1635): 2-hydroxy-17beta-estradiol-4-S-glutathione = 17beta-estradiol-2,3-quinone + Reduced glutathione
